Curated chemical-gene interactions, Comparative Toxicogenomics Database
Organism: Homo sapiens

Interactions in context:
- the compound inhibits the reaction [Cisplatin results in increased expression of ATF4 protein] (PMID 34533242)
- the compound inhibits the reaction [Tunicamycin results in increased expression of ATF4 protein] (PMID 34533242)
- the compound inhibits the reaction [Cisplatin results in increased expression of BAX protein] (PMID 34533242)
- the compound inhibits the reaction [Cisplatin results in increased cleavage of CASP3 protein] (PMID 34533242)
- the compound inhibits the reaction [Cisplatin results in decreased activity of CAT protein] (PMID 34533242)
- the compound inhibits the reaction [Cisplatin results in increased expression of DDIT3 protein] (PMID 34533242)
- the compound inhibits the reaction [Tunicamycin results in increased expression of DDIT3 protein] (PMID 34533242)
- the compound inhibits the reaction [Cisplatin results in increased phosphorylation of EIF2AK3 protein] (PMID 34533242)
- the compound inhibits the reaction [Tunicamycin results in increased phosphorylation of EIF2AK3 protein] (PMID 34533242)
- the compound inhibits the reaction [Cisplatin results in increased phosphorylation of EIF2S1 protein] (PMID 34533242)
- the compound inhibits the reaction [Tunicamycin results in increased phosphorylation of EIF2S1 protein] (PMID 34533242)
- the compound inhibits the reaction [Cisplatin results in increased phosphorylation of MAPK8 protein] (PMID 34533242)

Effects on cell and tissue processes:
- [the compound results in decreased response to X-ray] which results in decreased apoptotic process, in Intestines, Epithelial Cells, Cell Line (PMID 38484825)
- TSNAX protein affects the reaction [[the compound results in decreased response to X-ray] which results in decreased apoptotic process], in Intestines, Epithelial Cells, Cell Line (PMID 38484825)
- [the compound results in decreased response to X-ray] which results in increased cell population proliferation, in Intestines, Epithelial Cells, Cell Line (PMID 38484825)
- GSK2656157 inhibits the reaction [the compound inhibits the reaction [Cisplatin results in decreased cellular metabolic process]], in HEK293 Cells (PMID 34533242)
- the compound inhibits the reaction [Cisplatin results in decreased cellular metabolic process], in HEK293 Cells (PMID 34533242)
- [the compound results in decreased response to X-ray] which results in increased cellular metabolic process, in Intestines, Epithelial Cells, Cell Line (PMID 38484825)
- the compound inhibits the reaction [[Cisplatin results in increased detection of oxidative stress] which results in decreased abundance of Glutathione], in HEK293 Cells (PMID 34533242)
- the compound inhibits the reaction [[Cisplatin results in increased detection of oxidative stress] which results in decreased superoxide dismutase activity], in HEK293 Cells (PMID 34533242)
- the compound inhibits the reaction [[Cisplatin results in increased detection of oxidative stress] which results in increased abundance of Reactive Oxygen Species], in HEK293 Cells, Intracellular Space (PMID 34533242)
- [the compound results in decreased response to X-ray] which results in decreased DNA catabolic process, endonucleolytic, in Intestines, Epithelial Cells, Cell Line (PMID 38484825)
- TSNAX protein affects the reaction [[the compound results in decreased response to X-ray] which results in decreased DNA catabolic process, endonucleolytic], in Intestines, Epithelial Cells, Cell Line (PMID 38484825)
- 2-(4-morpholinyl)-8-phenyl-4H-1-benzopyran-4-one inhibits the reaction [[the compound results in decreased response to X-ray] which affects DNA-dependent protein kinase activity], in Intestines, Epithelial Cells, Cell Line (PMID 38484825)
- [the compound results in decreased response to X-ray] which affects DNA-dependent protein kinase activity, in Intestines, Epithelial Cells, Cell Line (PMID 38484825)
- [the compound results in decreased response to X-ray] which affects glutathione metabolic process, in Intestines, Epithelial Cells, Cell Line (PMID 38484825)
- [[the compound results in decreased response to X-ray] which affects glutathione metabolic process] which results in increased abundance of Glutathione, in Intestines, Epithelial Cells, Cell Line (PMID 38484825)
- [[the compound results in decreased response to X-ray] which results in decreased reactive oxygen species metabolic process] which results in decreased abundance of Reactive Oxygen Species, in Intestines, Epithelial Cells, Cell Line, Intracellular Space (PMID 38484825)
- 2-(4-morpholinyl)-8-phenyl-4H-1-benzopyran-4-one inhibits the reaction [[the compound results in decreased response to X-ray] which results in decreased expression of H2AX protein], in Intestines, Epithelial Cells, Cell Line (PMID 38484825)
- the compound results in decreased response to X-ray, in Intestines, Epithelial Cells, Cell Line (PMID 38484825)
- [the compound results in decreased response to X-ray] which affects the localization of TSNAX protein, in Intestines, Epithelial Cells, Cell Line (PMID 38484825)
- [the compound results in decreased response to X-ray] which results in decreased cleavage of CASP3 protein, in Intestines, Epithelial Cells, Cell Line (PMID 38484825)
- [the compound results in decreased response to X-ray] which results in decreased expression of BAX protein, in Intestines, Epithelial Cells, Cell Line (PMID 38484825)
- [the compound results in decreased response to X-ray] which results in decreased expression of H2AX protein, in Intestines, Epithelial Cells, Cell Line (PMID 38484825)
- [the compound results in decreased response to X-ray] which results in increased expression of BCL2 protein, in Intestines, Epithelial Cells, Cell Line (PMID 38484825)
- [the compound results in decreased response to X-ray] which results in increased expression of CAT protein, in Intestines, Epithelial Cells, Cell Line (PMID 38484825)
- [the compound results in decreased response to X-ray] which results in increased expression of HMOX1 mRNA, in Intestines, Epithelial Cells, Cell Line (PMID 38484825)
- [the compound results in decreased response to X-ray] which results in increased expression of HMOX1 protein, in Intestines, Epithelial Cells, Cell Line (PMID 38484825)
- [the compound results in decreased response to X-ray] which results in increased expression of NFE2L2 protein, in Intestines, Epithelial Cells, Cell Line (PMID 38484825)
- [the compound results in decreased response to X-ray] which results in increased superoxide dismutase activity, in Intestines, Epithelial Cells, Cell Line (PMID 38484825)
- TSNAX protein affects the reaction [2-(4-morpholinyl)-8-phenyl-4H-1-benzopyran-4-one inhibits the reaction [[the compound results in decreased response to X-ray] which results in decreased expression of H2AX protein]], in Intestines, Epithelial Cells, Cell Line (PMID 38484825)

Compound: rosamultin (MeSH C051431)
